# RBCK1 (RANBP2-type and C3HC4-type zinc finger containing 1)

Organism: Homo sapiens
Source: CollecTRI2
Regulator class: DNA-binding transcription factor
Content: signed links from curated resources and from text mining of abstracts (ExTRI2); counts in brackets are statements of an increase or a decrease

Activated targets (17):
- CCNB1 (cyclin B1): ExTRI2, GOA (4 up, 0 down); PMID 20103625
- CCND1 (cyclin D1): ExTRI2; PMID 20103625
- CDKN1A (cyclin dependent kinase inhibitor 1A): ExTRI2; PMID 23912458
- ESR1 (estrogen receptor 1): ExTRI2 (6 up, 0 down); PMID 20103625, 23042805, 34094957
- ESRRA (estrogen related receptor alpha): GOA; PMID 20103625
- FKBPL (FKBP prolyl isomerase like): ExTRI2; PMID 23912458
- IL1B (interleukin 1 beta): ExTRI2; PMID 24958845
- IL22 (interleukin 22): ExTRI2; PMID 37902285
- IL6 (interleukin 6): ExTRI2; PMID 32450431
- KLF4 (KLF transcription factor 4): ExTRI2; PMID 31545242
- MYC (MYC proto-oncogene, bHLH transcription factor): ExTRI2; PMID 20103625
- NANOG (Nanog homeobox): ExTRI2; PMID 31545242
- POU5F1 (POU class 5 homeobox 1): ExTRI2; PMID 31545242
- SLC2A1 (solute carrier family 2 member 1): ExTRI2; PMID 35411229
- SOX2 (SRY-box transcription factor 2): ExTRI2; PMID 31545242
- STS (steroid sulfatase): ExTRI2; PMID 24958845
- YAP1 (Yes1 associated transcriptional regulator): ExTRI2; PMID 36280829

Repressed targets (8):
- IL5 (interleukin 5): ExTRI2; PMID 35534698
- NLRP3 (NLR family pyrin domain containing 3): ExTRI2 (1 up, 2 down); PMID 36702106, 24958845
- IL25 (interleukin 25): ExTRI2; PMID 35534698
- IREB2 (iron responsive element binding protein 2): ExTRI2; PMID 17822790
- NR1I2 (nuclear receptor subfamily 1 group I member 2): ExTRI2 (0 up, 3 down); PMID 23160820
- PICK1 (protein interacting with PRKCA 1): ExTRI2; PMID 36934971
- PRKCZ (protein kinase C zeta): ExTRI2; PMID 25118570
- IL13 (interleukin 13): ExTRI2; PMID 35534698

Targets with no sign in the literature, given a positive sign by the database's default rules (7):
- IRAK1 (interleukin 1 receptor associated kinase 1): ExTRI2; PMID 31209050
- IRAK2 (interleukin 1 receptor associated kinase 2): ExTRI2; PMID 31209050
- MYD88 (MYD88 innate immune signal transduction adaptor): ExTRI2; PMID 31209050
- NUMB (NUMB endocytic adaptor protein): ExTRI2; PMID 37820061
- PTEN (phosphatase and tensin homolog): ExTRI2; PMID 35174471
- TAS2R64P (taste 2 receptor member 64, pseudogene): ExTRI2; PMID 23912458
- TNF (tumor necrosis factor): ExTRI2; PMID 20005846
